RHEA:56008: mannosyl-oligosaccharide 1,2-alpha-mannosidase

Enzyme classification: EC 3.2.1.113, mannosyl-oligosaccharide 1,2-alpha-mannosidase
Equation: N(4)-(alpha-D-Man-(1->2)-alpha-D-Man-(1->2)-alpha-D-Man-(1->3)-[alpha-D-Man-(1->2)-alpha-D-Man-(1->3)-[alpha-D-Man-(1->2)-alpha-D-Man-(1->6)]-alpha-D-Man-(1->6)]-beta-D-Man-(1->4)-beta-D-GlcNAc-(1->4)-beta-D-GlcNAc)-L-asparaginyl-[protein] (N-glucan mannose isomer 9A1,2,3B1,2,3) + 4 H2O = N(4)-(alpha-D-Man-(1->3)-[alpha-D-Man-(1->3)-[alpha-D-Man-(1->6)]-alpha-D-Man-(1->6)]-beta-D-Man-(1->4)-beta-D-GlcNAc-(1->4)-beta-D-GlcNAc)-L-asparaginyl-[protein] (N-glucan mannose isomer 5A1,2) + 4 beta-D-mannose
Participants:
- N(4)-(alpha-D-Man-(1->2)-alpha-D-Man-(1->2)-alpha-D-Man-(1->3)-[alpha-D-Man-(1->2)-alpha-D-Man-(1->3)-[alpha-D-Man-(1->2)-alpha-D-Man-(1->6)]-alpha-D-Man-(1->6)]-beta-D-Man-(1->4)-beta-D-GlcNAc-(1->4)-beta-D-GlcNAc)-L-asparaginyl-[protein] (N-glucan mannose isomer 9A1,2,3B1,2,3): GENERIC:14356; reactive part an N(4)-[alpha-D-Man-(1->2)-alpha-D-Man-(1->2)-alpha-D-Man-(1->3)-[alpha-D-Man-(1->2)-alpha-D-Man-(1->3)-[alpha-D-Man-(1->2)-alpha-D-Man-(1->6)]-alpha-D-Man-(1->6)]-beta-D-Man-(1->4)-beta-D-GlcNAc-(1->4)-beta-D-GlcNAc]-L-Asn residue (CHEBI:139493)
- 4 x H2O [water]: CHEBI:15377; formula H2O, charge 0; SMILES O
- N(4)-(alpha-D-Man-(1->3)-[alpha-D-Man-(1->3)-[alpha-D-Man-(1->6)]-alpha-D-Man-(1->6)]-beta-D-Man-(1->4)-beta-D-GlcNAc-(1->4)-beta-D-GlcNAc)-L-asparaginyl-[protein] (N-glucan mannose isomer 5A1,2): GENERIC:14367; reactive part N(4)-(alpha-D-Man-(1->3)-[alpha-D-Man-(1->3)-[alpha-D-Man-(1->6)]-alpha-D-Man-(1->6)]-beta-D-Man-(1->4)-beta-D-GlcNAc-(1->4)-beta-D-GlcNAc)-L-Asn residue (CHEBI:59087)
- 4 x beta-D-mannose [β-D-mannose]: CHEBI:28563; formula C6H12O6, charge 0; SMILES OC[C@H]1O[C@@H](O)[C@@H](O)[C@@H](O)[C@@H]1O
Reaction SMILES (left to right): *N[C@@H](CC(=O)N[C@@H]1O[C@H](CO)[C@@H](O[C@@H]2O[C@H](CO)[C@@H](O[C@@H]3O[C@H](CO[C@H]4O[C@H](CO[C@H]5O[C@H](CO)[C@@H](O)[C@H](O)[C@@H]5O[C@H]5O[C@H](CO)[C@@H](O)[C@H](O)[C@@H]5O)[C@@H](O)[C@H](O[C@H]5O[C@H](CO)[C@@H](O)[C@H](O)[C@@H]5O[C@H]5O[C@H](CO)[C@@H](O)[C@H](O)[C@@H]5O)[C@@H]4O)[C@@H](O)[C@H](O[C@H]4O[C@H](CO)[C@@H](O)[C@H](O)[C@@H]4O[C@H]4O[C@H](CO)[C@@H](O)[C@H](O)[C@@H]4O[C@H]4O[C@H](CO)[C@@H](O)[C@H](O)[C@@H]4O)[C@@H]3O)[C@H](O)[C@H]2NC(C)=O)[C@H](O)[C@H]1NC(C)=O)C(*)=O.[H]O[H].[H]O[H].[H]O[H].[H]O[H]>>*N[C@@H](CC(=O)N[C@@H]1O[C@H](CO)[C@@H](O[C@@H]2O[C@H](CO)[C@@H](O[C@@H]3O[C@H](CO[C@H]4O[C@H](CO[C@H]5O[C@H](CO)[C@@H](O)[C@H](O)[C@@H]5O)[C@@H](O)[C@H](O[C@H]5O[C@H](CO)[C@@H](O)[C@H](O)[C@@H]5O)[C@@H]4O)[C@@H](O)[C@H](O[C@H]4O[C@H](CO)[C@@H](O)[C@H](O)[C@@H]4O)[C@@H]3O)[C@H](O)[C@H]2NC(C)=O)[C@H](O)[C@H]1NC(C)=O)C(*)=O.OC[C@H]1O[C@@H](O)[C@@H](O)[C@@H](O)[C@@H]1O.OC[C@H]1O[C@@H](O)[C@@H](O)[C@@H](O)[C@@H]1O.OC[C@H]1O[C@@H](O)[C@@H](O)[C@@H](O)[C@@H]1O.OC[C@H]1O[C@@H](O)[C@@H](O)[C@@H](O)[C@@H]1O
Status: approved, chemically balanced.
Gene Ontology function: GO:0004571 mannosyl-oligosaccharide 1,2-alpha-mannosidase activity
Cross-references: MetaCyc RXN-18911; KEGG R12479
Comment: Multi-step reaction: RHEA:56012 + RHEA:56016 + RHEA:56020 + RHEA:56024

Enzymes curated in Swiss-Prot (35 proteins, 26 organisms):
- Arabidopsis thaliana (Mouse-ear cress): MNS2, Mannosyl-oligosaccharide 1,2-alpha-mannosidase MNS2 (Q8H116; experimental; PMID:19914916); MNS3, Mannosyl-oligosaccharide 1,2-alpha-mannosidase MNS3 (Q93Y37; experimental; PMID:20023195); MNS1, Mannosyl-oligosaccharide 1,2-alpha-mannosidase MNS1 (Q9C512; experimental; PMID:19914916)
- Coccidioides posadasii (strain RMSCC 757 / Silveira) (Valley fever fungus): CPSG_02648, Mannosyl-oligosaccharide alpha-1,2-mannosidase (E9CXX8; experimental)
- Homo sapiens (Human): MAN1A2, Mannosyl-oligosaccharide 1,2-alpha-mannosidase IB (O60476; by similarity); MAN1A1, Mannosyl-oligosaccharide 1,2-alpha-mannosidase IA (P33908; by similarity); EDEM3, ER degradation-enhancing alpha-mannosidase-like protein 3 (Q9BZQ6; by similarity); MAN1C1, Mannosyl-oligosaccharide 1,2-alpha-mannosidase IC (Q9NR34; by similarity); MAN1B1, Endoplasmic reticulum mannosyl-oligosaccharide 1,2-alpha-mannosidase (Q9UKM7; experimental; PMID:10409699, PMID:12090241, PMID:15713668)
- Penicillium citrinum: MSDC, Mannosyl-oligosaccharide alpha-1,2-mannosidase (P31723; experimental; PMID:8452520)
- Saccharomyces cerevisiae (strain ATCC 204508 / S288c) (Baker's yeast): MNS1, Endoplasmic reticulum mannosyl-oligosaccharide 1,2-alpha-mannosidase (P32906; experimental; PMID:12090241)
- Schizosaccharomyces pombe (strain 972 / ATCC 24843) (Fission yeast): SPAC2E1P5.01c, Endoplasmic reticulum mannosyl-oligosaccharide 1,2-alpha-mannosidase (Q9P7C3; experimental; PMID:16079177)
- Spodoptera frugiperda (Fall armyworm): Mannosyl-oligosaccharide alpha-1,2-mannosidase IA (O18498; experimental; PMID:10764822, PMID:9147053)
- Aspergillus clavatus (strain ATCC 1007 / CBS 513.65 / DSM 816 / NCTC 3887 / NRRL 1 / QM 1276 / 107): mns1B, Probable mannosyl-oligosaccharide alpha-1,2-mannosidase 1B (A1CP08; by similarity)
- Aspergillus fischeri (strain ATCC 1020 / DSM 3700 / CBS 544.65 / FGSC A1164 / JCM 1740 / NRRL 181 / WB 181) (Neosartorya fischeri): mns1B, Probable mannosyl-oligosaccharide alpha-1,2-mannosidase 1B (A1D1W1; by similarity)
- Aspergillus flavus (strain ATCC 200026 / FGSC A1120 / IAM 13836 / NRRL 3357 / JCM 12722 / SRRC 167): mns1B, Probable mannosyl-oligosaccharide alpha-1,2-mannosidase 1B (B8N417; by similarity)
- Aspergillus fumigatus (strain ATCC MYA-4609 / CBS 101355 / FGSC A1100 / Af293) (Neosartorya fumigata): mns1B, Probable mannosyl-oligosaccharide alpha-1,2-mannosidase 1B (Q4WRZ5; by similarity)
- Aspergillus fumigatus (strain CBS 144.89 / FGSC A1163 / CEA10) (Neosartorya fumigata): mns1B, Probable mannosyl-oligosaccharide alpha-1,2-mannosidase 1B (B0XMT4; by similarity)
- Aspergillus nidulans (strain FGSC A4 / ATCC 38163 / CBS 112.46 / NRRL 194 / M139) (Emericella nidulans): mns1B, Mannosyl-oligosaccharide alpha-1,2-mannosidase 1B (Q5BF93; by similarity)
- Aspergillus niger (strain ATCC MYA-4892 / CBS 513.88 / FGSC A1513): mns1B, Probable mannosyl-oligosaccharide alpha-1,2-mannosidase 1B (A2QAS2; by similarity)
- Aspergillus oryzae (strain ATCC 42149 / RIB 40) (Yellow koji mold): mns1B, Mannosyl-oligosaccharide alpha-1,2-mannosidase 1B (Q2ULB2; by similarity)
- Aspergillus phoenicis (Aspergillus saitoi): mns1B, Mannosyl-oligosaccharide alpha-1,2-mannosidase 1B (Q12563; by similarity)
- Aspergillus terreus (strain NIH 2624 / FGSC A1156): mns1B, Probable mannosyl-oligosaccharide alpha-1,2-mannosidase 1B (Q0D076; by similarity)
- Caenorhabditis elegans: mans-2, Mannosyl-oligosaccharide 1,2-alpha-mannosidase mans-2 (Q18788; by similarity)
- Candida albicans (Yeast): MNS1, Mannosyl-oligosaccharide 1,2-alpha-mannosidase (Q8J0Q0; by similarity)
- Drosophila melanogaster (Fruit fly): alpha-Man-Ia, Mannosyl-oligosaccharide alpha-1,2-mannosidase IA (P53624; by similarity)
- Mus musculus (Mouse): Man1b1, Endoplasmic reticulum mannosyl-oligosaccharide 1,2-alpha-mannosidase (A2AJ15; by similarity); Man1a2, Mannosyl-oligosaccharide 1,2-alpha-mannosidase IB (P39098; by similarity); Man1a1, Mannosyl-oligosaccharide 1,2-alpha-mannosidase IA (P45700; by similarity); Edem3, ER degradation-enhancing alpha-mannosidase-like protein 3 (Q2HXL6; by similarity)
- Oryctolagus cuniculus (Rabbit): MAN1A1, Mannosyl-oligosaccharide 1,2-alpha-mannosidase IA (P45701; by similarity)
- Rattus norvegicus (Rat): Man1b1, Endoplasmic reticulum mannosyl-oligosaccharide 1,2-alpha-mannosidase (B2GUY0; by similarity)
- Sus scrofa (Pig): MAN1A1, Mannosyl-oligosaccharide 1,2-alpha-mannosidase IA (O02773; by similarity)
- Trichophyton mentagrophytes (strain ATCC MYA-4681 / CBS 112371) (Arthroderma benhamiae): ARB_00035, Probable mannosyl-oligosaccharide alpha-1,2-mannosidase ARB_00035 (D4AV26; by similarity)
- Xenopus laevis (African clawed frog): edem3, ER degradation-enhancing alpha-mannosidase-like protein 3 (Q6GQB9; by similarity)

Literature: PMID:9592125, PMID:10915796, PMID:9719679, PMID:19181540, PMID:500665, PMID:7061502, PMID:7588811
